Curated chemical-gene interactions, Comparative Toxicogenomics Database
Organism: Oreochromis mossambicus

The compound results in decreased activity of protein:
- ACHE (PMID 6485009)

Compound: Methyl Parathion (MeSH D008743)
